Nicotine
KEGG compound C00745
Also called: (S)-3-(1-Methylpyrrolidin-2-yl)pyridine; (S)-Nicotine; 3-[(S)-1-Methylpyrrolidin-2-yl]pyridine

Properties
- Formula: C10H14N2
- Exact mass: 162.1157
- Mol weight: 162.23

Reactions
- Nicotine + Acceptor + H2O <=> (S)-6-Hydroxynicotine + Reduced acceptor (R02860, EC 1.5.99.4)
- Nicotine + CO2 + H+ <=> 1-Methylpyrrolinium + Nicotinate (R02861)
- Nicotine <=> Nornicotine (R06738)
- Nicotine + 2 Ferricytochrome c <=> N-Methylmyosmine + 2 Ferrocytochrome c + 2 H+ (R11175, EC 1.4.2.2, 1.5.3.-)
- Nicotine + 2 Ferricytochrome c + H2O <=> Pseudooxynicotine + 2 Ferrocytochrome c + 2 H+ (R11177)

Pathways
- Nicotinate and nicotinamide metabolism (map00760)
- Tropane, piperidine and pyridine alkaloid biosynthesis (map00960)
- Metabolism of xenobiotics by cytochrome P450 (map00980)
- Biosynthesis of alkaloids derived from ornithine, lysine and nicotinic acid (map01064)
- Metabolic pathways (map01100)
- Biosynthesis of secondary metabolites (map01110)
- Microbial metabolism in diverse environments (map01120)
- Thermogenesis (map04714)
- Nicotine addiction (map05033)
- Chemical carcinogenesis - receptor activation (map05207)

Modules
- Nicotine degradation, pyridine pathway, nicotine => 2,6-dihydroxypyridine/succinate semialdehyde (M00810)

Networks
- PI3K signaling (cancer) (nt06214)
- JAK-STAT signaling (cancer) (nt06219)
- cAMP signaling (cancer) (nt06234)

Classification
- Phytochemical compounds > Alkaloids > Alkaloids derived from nicotinic acid > Pyridine alkaloids
- Pesticides > Pesticides > Insecticides > Others
- Natural toxins > Phytotoxins > Alkaloids > Others

Comment
- Same as: D03365

Cross-references
- CAS: 54-11-5
- PubChem: 4007
- ChEBI: 17688
- KNApSAcK: C00002057
- PDB-CCD: NCT[PDBj]
- NIKKAJI: J9.266E
